Acsl6 (MGI:MGI:894291)
GO-CAM causal activity model. Organism: Mus musculus.

Annotated activities:
- Acsl6 has long-chain fatty acid-CoA ligase activity [PMID 12767919]
- Acsl6 acts causally upstream of or within neuroblast proliferation [PMID 12767919]
- Acsl6 has protein binding; input Phyh [PMID 12767919]
Other statements:
- Acsl6 (located in mitochondrion (part of brain)) [PMID 14651853]
- Acsl6 (located in mitochondrion (part of heart)) [PMID 14651853]
- Acsl6 (located in mitochondrion (part of liver)) [PMID 14651853]
- Acsl6 (located in mitochondrion (part of metanephros)) [PMID 14651853]